#  2-isopropylmalate synthase

Organism: Saccharomyces cerevisiae S288C

## Reactions catalysed
2-Isopropylmalic acid + Coenzyme A <=> Acetyl-CoA + Water + α-Ketoisovaleric acid

## Subunits
2-isopropylmalate synthase (LEU4, UniProt P06208), EC 2.3.3.13. Catalyzes the condensation of the acetyl group of acetyl-CoA with 3-methyl-2-oxobutanoate (2-oxoisovalerate) to form 3-carboxy-3-hydroxy-4-methylpentanoate (2-isopropylmalate).
2-isopropylmalate synthase LEU9 (LEU9, UniProt Q12166), EC 2.3.3.13. Catalyzes the condensation of the acetyl group of acetyl-CoA with 3-methyl-2-oxobutanoate (2-oxoisovalerate) to form 3-carboxy-3-hydroxy-4-methylpentanoate (2-isopropylmalate). Redundant to LEU4, responsible of about 20% of alpha-IPMS activity. Involved in leucine synthesis.